SynGO synapse annotation of Atp6v1b1
GO-CAM causal activity model. Organism: Rattus norvegicus.
Rationale: This annotation is part of a systematic annotation of all synaptic vesicle V-ATPases. Rationale: The luminal V-ATPase is known to be present in the membrane of synaptic vesicles where it drives the import of neurotransmitter molecules via a range of antiporter protein complexes (PMID:28383767). The mammalian V-ATPases consists of a peripheral V1 domain and an integral V0 domain (PMID: 16524922). Biochemical fractionation and mass spectrometry (PMID: 23622064) identifies ATP6V1B1 in the purified SV fractions from rat brain indicating its localization in the synaptic vesicle. - Based on the lack of transmembrane topology and V1 domain topology, the "extrinsic component of ... membrane" term was inferred.. Experimental description: Synaptosomes from rat brain were isolated as described in (Fischer von Mollard et al., 1991) and then were subjected to limited proteolysis to dissociate pre- and postsynaptic membranes (Fig1A). Presynaptic components including both active zone and synaptic vesicle proteins remained intact after limited proteolysis whereas cell adhesion molecules and plasma membrane resident neurotransmitter receptors were cleaved (Figure 1B). Protease-treated synaptosomes were lysed by osmotic shock to release their cytoplasmic constituents, including nondocked synaptic vesicles. The sample was then fractionated on a 0.4-1.4 M continuous sucrose gradient (Figure 3A). Purification of docked synaptic vesicles was carried out immunoisolation using nonporous microbeads covalently coated with antibodies against the synaptic vesicle protein synaptophysin (Fig 3B). These isolated docked synaptic vesicles were then subjected to tandem mass spectrometry combined with quantitative proteomics.

Annotated activities:
1. activity of Atp6v1b1 [PMID 23622064]
   occurs in: extrinsic component of synaptic vesicle membrane [PMID 23622064]

Gene products: Atp6v1b1